sintGEM: Fatty acid biosynthesis
Organism: Sungouiella intermedia
32 reactions and 7 genes.

1. acetyl-Coa carboxylase, EC 6.3.4.14, 6.4.1.2
   acetyl-CoA + ATP + bicarbonate -> ADP + H+ + malonyl-CoA + phosphate  (mitochondrion)
   Genes: YNR016C
   Evidence: PMID 14761959

2. acetyl-CoA carboxylase, reaction, EC 6.3.4.14
   acetyl-CoA + ATP + bicarbonate -> ADP + H+ + malonyl-CoA + phosphate  (cytoplasm)
   Genes: YDL141W and YNR016C

3. fatty-acid--CoA ligase (decanoate), EC 6.2.1.3
   ATP + CoA + decanoate <-> AMP + decanoyl-CoA + diphosphate  (peroxisome)
   Genes: YER015W or YER015W

4. fatty-acid--CoA ligase (dodecanoate), EC 6.2.1.3
   ATP + CoA + laurate <-> AMP + diphosphate + lauroyl-CoA  (peroxisome)
   Genes: YER015W or YER015W

5. fatty-acid--CoA ligase (hexadecanoate), EC 6.2.1.3
   ATP + CoA + palmitate <-> AMP + diphosphate + palmitoyl-CoA  (peroxisome)
   Genes: YER015W or YER015W

6. fatty-acid--CoA ligase (octanoate), EC 6.2.1.3
   ATP + CoA + octanoate <-> AMP + diphosphate + octanoyl-CoA  (peroxisome)
   Genes: YER015W or YER015W

7. fatty-acid--CoA ligase (tetradecanoate), EC 6.2.1.3
   ATP + CoA + myristate <-> AMP + diphosphate + myristoyl-CoA  (peroxisome)
   Genes: YER015W or YER015W

8. B-ketoacyl-ACP synthase (acetoacetyl-ACP), EC 2.3.1.41
   acetyl-ACP + carboxyacetyl-ACP + H+ -> CO2 + ACP1 + acetoacetyl-ACP  (mitochondrion)
   Genes: (YER061C and YKL192C) or (YER061C and YKL192C)
   Evidence: PMID 8412701

9. 3-oxoacyl-ACP reductase (3-hydroxybutanoyl-ACP), EC 1.1.1.100
   H+ + NADPH + acetoacetyl-ACP -> NADP(+) + 3-hydroxybutanoyl-ACP  (mitochondrion)
   Genes: YKL055C
   Evidence: PMID 9388293

10. B-ketoacyl-ACP synthase (3-oxo-hexanoyl-ACP), EC 2.3.1.41
   carboxyacetyl-ACP + H+ + butanoyl-ACP -> CO2 + ACP1 + 3-oxo-hexanoyl-ACP  (mitochondrion)
   Genes: (YER061C and YKL192C) or (YER061C and YKL192C)
   Evidence: PMID 8412701

11. 3-oxoacyl-ACP reductase (3-hydroxyhexanoyl-ACP), EC 1.1.1.100
   H+ + NADPH + 3-oxo-hexanoyl-ACP -> NADP(+) + 3-hydroxyhexanoyl-ACP  (mitochondrion)
   Genes: YKL055C
   Evidence: PMID 9388293

12. B-ketoacyl-ACP synthase (3-oxo-octanoyl-ACP), EC 2.3.1.41
   carboxyacetyl-ACP + H+ + hexanoyl-ACP -> CO2 + ACP1 + 3-oxo-octanoyl-ACP  (mitochondrion)
   Genes: (YER061C and YKL192C) or (YER061C and YKL192C)
   Evidence: PMID 8412701

13. 3-oxoacyl-ACP reductase (3-hydroxyoctanoyl-ACP), EC 1.1.1.100
   H+ + NADPH + 3-oxo-octanoyl-ACP -> NADP(+) + 3-hydroxyoctanoyl-ACP  (mitochondrion)
   Genes: YKL055C
   Evidence: PMID 9388293

14. fatty-acid--CoA ligase (dodecanoate), ER membrane, EC 6.2.1.3
   CoA + ATP + laurate <-> lauroyl-CoA + AMP + diphosphate  (endoplasmic reticulum membrane)
   Genes: YOR317W
   Evidence: PMID 22345606

15. fatty-acid--CoA ligase (tetradecanoate), ER membrane, EC 6.2.1.3
   CoA + ATP + myristate <-> myristoyl-CoA + AMP + diphosphate  (endoplasmic reticulum membrane)
   Genes: YOR317W
   Evidence: PMID 22345606

16. fatty-acid--CoA ligase (hexadecanoate), ER membrane, EC 6.2.1.3
   CoA + ATP + palmitate <-> palmitoyl-CoA + AMP + diphosphate  (endoplasmic reticulum membrane)
   Genes: YOR317W
   Evidence: PMID 22345606

17. fatty-acid--CoA ligase (hexadecenoate), ER membrane, EC 6.2.1.3
   CoA + ATP + palmitoleate <-> palmitoleoyl-CoA(4-) + AMP + diphosphate  (endoplasmic reticulum membrane)
   Genes: YOR317W
   Evidence: PMID 22345606

18. fatty-acid--CoA ligase (octadecanoate), ER membrane, EC 6.2.1.3
   CoA + ATP + stearate <-> stearoyl-CoA + AMP + diphosphate  (endoplasmic reticulum membrane)
   Genes: YOR317W
   Evidence: PMID 22345606

19. fatty-acid--CoA ligase (octadecenoate), ER membrane, EC 6.2.1.3
   CoA + ATP + oleate <-> oleoyl-CoA + AMP + diphosphate  (endoplasmic reticulum membrane)
   Genes: YOR317W
   Evidence: PMID 22345606

20. fatty-acid--CoA ligase (dodecanoate), lipid particle, EC 6.2.1.3
   CoA + ATP + laurate <-> diphosphate + AMP + lauroyl-CoA  (lipid particle)
   Genes: YOR317W
   Evidence: PMID 22345606

21. fatty-acid--CoA ligase (tetradecanoate), lipid particle, EC 6.2.1.3
   CoA + ATP + myristate <-> diphosphate + AMP + myristoyl-CoA  (lipid particle)
   Genes: YOR317W
   Evidence: PMID 22345606

22. fatty-acid--CoA ligase (hexadecanoate), lipid particle, EC 6.2.1.3
   CoA + ATP + palmitate <-> diphosphate + AMP + palmitoyl-CoA  (lipid particle)
   Genes: YOR317W
   Evidence: PMID 22345606

23. fatty-acid--CoA ligase (hexadecenoate), lipid particle, EC 6.2.1.3
   CoA + ATP + palmitoleate <-> diphosphate + AMP + palmitoleoyl-CoA(4-)  (lipid particle)
   Genes: YOR317W
   Evidence: PMID 22345606

24. fatty-acid--CoA ligase (octadecanoate), lipid particle, EC 6.2.1.3
   CoA + ATP + stearate <-> diphosphate + AMP + stearoyl-CoA  (lipid particle)
   Genes: YOR317W
   Evidence: PMID 22345606

25. fatty-acid--CoA ligase (octadecenoate), lipid particle, EC 6.2.1.3
   CoA + ATP + oleate <-> diphosphate + AMP + oleoyl-CoA  (lipid particle)
   Genes: YOR317W
   Evidence: PMID 22345606

26. fatty-acid--CoA ligase (hexadecenoate), peroxisome, EC 6.2.1.3
   ATP + CoA + palmitoleate <-> AMP + diphosphate + palmitoleoyl-CoA(4-)  (peroxisome)
   Genes: YER015W or YER015W
   Evidence: PMID 22345606

27. fatty-acid--CoA ligase (octadecanoate), peroxisome, EC 6.2.1.3
   ATP + CoA + stearate <-> AMP + diphosphate + stearoyl-CoA  (peroxisome)
   Genes: YER015W or YER015W
   Evidence: PMID 22345606

28. fatty-acid--CoA ligase (octadecenoate), peroxisome, EC 6.2.1.3
   ATP + CoA + oleate <-> AMP + diphosphate + oleoyl-CoA  (peroxisome)
   Genes: YER015W or YER015W
   Evidence: PMID 22345606

29. fatty-acid--CoA ligase (arachidate), cell envelope, EC 6.2.1.3
   ATP + CoA + arachidate <-> AMP + diphosphate + icosanoyl-CoA  (cell envelope)
   Genes: YOR317W
   Evidence: PMID 22345606

30. fatty-acid--CoA ligase (behenate), cell envelope, EC 6.2.1.3
   ATP + CoA + behenate <-> AMP + diphosphate + docosanoyl-CoA  (cell envelope)
   Genes: YOR317W
   Evidence: PMID 22345606

31. fatty-acid--CoA ligase (lignoceric acid), cell envelope, EC 6.2.1.3
   ATP + CoA + lignoceric acid <-> AMP + diphosphate + tetracosanoyl-CoA  (cell envelope)
   Genes: YOR317W
   Evidence: PMID 22345606

32. fatty-acid--CoA ligase (cerotic acid), cell envelope, EC 6.2.1.3
   ATP + CoA + cerotic acid <-> AMP + diphosphate + hexacosanoyl-CoA  (cell envelope)
   Genes: YOR317W
   Evidence: PMID 22345606

Genes: YNR016C, YDL141W, YER015W, YER061C, YKL192C, YKL055C, YOR317W